# Activated NK cells
Organism: Homo sapiens
Source: UniProt tissue, tissue

Members (4):
1. CD160, MEX3C, NCR1, NCR3